Ubiquinone biosynthesis in Edwardsiella ictaluri (strain 93-146)

Class: Cofactor biosynthesis

Member: 4-hydroxybenzoate octaprenyltransferase, gene ubiA (NT01EI_0223), UniProt C5B704, EC 2.5.1.39
  all-trans-octaprenyl diphosphate + 4-hydroxybenzoate = 4-hydroxy-3-(all-trans-octaprenyl)benzoate + diphosphate [RHEA:27782]
  Cofactors: Mg(2+)
  Location: Cell inner membrane; Multi-pass membrane protein
  Function: Catalyzes the prenylation of para-hydroxybenzoate (PHB) with an all-trans polyprenyl group. Mediates the second step in the final reaction sequence of ubiquinone-8 (UQ-8) biosynthesis, which is the condensation of the polyisoprenoid side chain with PHB, generating the first membrane-bound Q intermediate 3-octaprenyl-4-hydroxybenzoate.
  Evidence for the pathway: by sequence model
Member: 3-octaprenyl-4-hydroxybenzoate carboxy-lyase, gene ubiD (NT01EI_0150), UniProt C5BCB4, EC 4.1.1.98
  a 4-hydroxy-3-(all-trans-polyprenyl)benzoate + H(+) = a 2-(all-trans-polyprenyl)phenol + CO2 [RHEA:41680]
  Cofactors: prenylated FMN, Mn(2+)
  Location: Cell membrane; Peripheral membrane protein
  Evidence for the pathway: by sequence model
Member: Ubiquinone/menaquinone biosynthesis C-methyltransferase UbiE, gene ubiE (NT01EI_0140), UniProt C5BCA4, EC 2.1.1.163, 2.1.1.201
  a 2-demethylmenaquinol + S-adenosyl-L-methionine = a menaquinol + S-adenosyl-L-homocysteine + H(+) [RHEA:42640]
  a 2-methoxy-6-(all-trans-polyprenyl)benzene-1,4-diol + S-adenosyl-L-methionine = a 5-methoxy-2-methyl-3-(all-trans-polyprenyl)benzene-1,4-diol + S-adenosyl-L-homocysteine + H(+) [RHEA:28286]
  Function: Methyltransferase required for the conversion of demethylmenaquinol (DMKH2) to menaquinol (MKH2) and the conversion of 2-polyprenyl-6-methoxy-1,4-benzoquinol (DDMQH2) to 2-polyprenyl-3-methyl-6-methoxy-1,4-benzoquinol (DMQH2).
  Evidence for the pathway: by sequence model
Regulator: Probable protein kinase UbiB, gene ubiB (NT01EI_0142), UniProt C5BCA6, EC 2.7.-.-
  Location: Cell inner membrane; Single-pass membrane protein
  Function: Is probably a protein kinase regulator of UbiI activity which is involved in aerobic coenzyme Q (ubiquinone) biosynthesis.
